Maltose in an organism that the file does not name
Subsystem of OptFlux repository model iMA871, a genome-scale metabolic model of an organism that the file does not name. It holds 2 reactions and 5 genes.

reaction | equation | compartment | EC | gene rule | PMID
213: Alpha-glucosidase (Maltase) (aglA/aglU) | Maltose_C12H22O11 + H2O_H2O -> 2 alpha-D-Glucose_C6H12O6 | extracellular | 3.2.1.20 | g214233 | -
212: Alpha-glucosidase (Maltase) (aglA) | H2O_H2O + Maltose_C12H22O11 -> 2 alpha-D-Glucose_C6H12O6 | cytoplasm | 3.2.1.20 | ((g50927 or g55419) or g40261) or g128654 | -